Organism: Homo sapiens

Regulation collected from pathway and interaction resources:
1. AR (Androgen receptor) regulates transcription of [this gene product] [HTRIdb; PMID 20610535]
2. Binding partners, no direction known: ANP32A [HINT, HPRD, SPIKE; PMID 35271311, 16713569]; ANP32B [HINT, HuRI, IntAct; PMID 35271311, 32296183]; CSE1L [HPRD, SPIKE; PMID 10523667, 16713569]; HIF1A [BioGRID, HINT; PMID 19788888, 18187047]; KPNB1 [HINT, HPRD, IntAct, Lit-BM-17, SPIKE; PMID 10523667, 26496610, 35271311, 16713569]; LMNB1 [HINT, HuRI, IntAct; PMID 35271311, 32296183]; NMNAT1 [HuRI, SPIKE; PMID 16713569]; NUP50 [HINT, HuRI, IntAct; PMID 33961781, 35271311, 25416956, 32296183]; RAC1 [SPIKE; PMID 20936779]; RELB [CancerCellMap, HPRD, NetPath, SPIKE, Wang; PMID 14743216, 17145710]; RNMT [HINT, HuRI, IntAct; PMID 33961781, 35271311, 32296183]; STAT1 [HINT, HPRD, InnateDB; PMID 16298512, 26966684]; TAF9 [HPRD, HuRI, IntAct, Lit-BM-17, SPIKE; PMID 16713569, 32296183]

Intercellular roles and location: intracellular
NetPath pathways: Tumor necrosis factor (TNF) alpha

Target: KPNA6
Identifier: O60684
Protein name: Importin subunit alpha-7